Investigating the mechanism of hepatocellular carcinoma progression by constructing genetic and epigenetic networks using NGS data identification and big database mining method
Investigating the mechanism of hepatocellular carcinoma progression by constructing genetic and epigenetic networks using NGS data identification and big database mining method. Cheng-Wei Li, et al. Oncotarget. 2016 Nov 29;7(48):79453-79473. PMC5346727, F5

The dark green frames and lines represent stage III HCC. The purple frames and lines represent stage IV HCC. Blue node represents DNA methylation of gene. The green and red ovals represent transcription factors (TFs) and miRNAs, respectively. The upward yellow arrowhead represents miRNA upregulation during stage IV HCC, compared to that in stage III. The downward blue arrowhead represents miRNA downregulation in stage IV compared to that in stage III. TRAF2, TNFRSF1A, FOS, HRAS, PDGFB, JUN, IKBKG, RAP1A, NFKB1, NFKB2, and DAXX are involved in the MAPK signaling pathway, while E2F4, GDF6, SMAD6, PPP2CB, and BMPR1B regulate the TGF-β pathway during stage III HCC. The transcription factors JUN, NFKB1, and E2F4 are activated by stress signals, including the MAPK signaling and TGF-β pathways, inducing cellular responses such as cell proliferation, apoptosis, cell cycle, cell survival, and metastasis. AKT1, TRAF2, IL1R1, PDGFB, MAP3K2, GNA12, IL1B, NFKB1, and CDC25B are involved in the MAPK signaling pathway, while AKT1, CNTFR, IL7R, IL3RA, STAT3, and IFNAR1 regulate the JAK-STAT signaling pathway during stage IV HCC. The transcription factors NFKB1 and STAT3 are activated by a number of stress signals, including the MAPK signaling and JAK-STAT pathways, inducing cellular responses, including cell proliferation, apoptosis, cell cycle, cell survival, and metastasis. miRNA and DNA methylation dysregulation may contribute to the perturbation of the MAPK and TGF-β pathways, resulting in aberrant cellular responses and HCC progression from stage III to stage IV. Obviously, the perturbation of the MAPK pathway and the shift from the TGF-β to JAK-STAT pathways caused by epigenetic miRNA regulation and DNA methylation may be the major mechanism of HCC progression from stage III to stage IV. STAT3, ILB, and NFKB1 were selected as potential drug targets to prevent the progression of HCC from stage III to stage IV.

Automatic matches of the figure's words to Homo sapiens gene names (unchecked): BMPR1B, MIR21, IL1B, PDGFB, TNFRSF1A, IL3RA, IL7R, IFNAR1, GNA12, HRAS, DAXX, FOS, MAP3K2, CDC25B, MYC, TRAF2, GDF6, IKBKG, SMAD6, NFKB2, TF, STAT3, E2F4, NFKB1, JUN, CAPNS1, GADD45B, CYLD, GATA4, NEK2, PANK1
